Text mining of the figure suggests these Homo sapiens genes: AKR1A1, ARMC9, ATP8A2, CLCN7, HOPX, ANKRD11, CLTA, GUCY2D, PTPRC

Caption: The oxidative and reductive arms of the pathway are enclosed within salmon and blue colored boxes, respectively. Enzymes with crystal structures solved using the JCSG pipeline are denoted in blue.
Paper: Structure and Functional Characterization of a Bile Acid 7α Dehydratase BaiE in Secondary Bile Acid Synthesis. Shiva Bhowmik, et al. Proteins. ;84(3):316-331. PMC4755848, F1
Pathway figure: Structure and Functional Characterization of a Bile Acid 7A Dehydratase BaiE in Secondary Bile Acid Synthesis
